EC 3.4.23.21: rhizopuspepsin

Reaction catalysed:
- Hydrolysis of proteins with broad specificity similar to that of pepsin A, preferring hydrophobic residues at P1 and P1'. Clots milk and activates trypsinogen. Does not cleave 4-Gln-|-His-5, but does cleave 10-His-|-Leu-11 and 12-Val-|-Glu-13 in B chain of insulin
Other names: Rhizopus aspartic proteinase
Comments:
- From the zygomycete fungi Rhizopus chinensis and R.niveus.
- Belongs to peptidase family A1.
- Formerly EC 3.4.4.17, EC 3.4.23.6, EC 3.4.23.9 and EC 3.4.99.25.
Class: Hydrolases (EC 3.-.-.-) > Acting on peptide bonds (peptidases) (EC 3.4.-.-) > Aspartic endopeptidases (EC 3.4.23.-)

Swiss-Prot proteins (7 in 3 organisms):
- Rhizopus azygosporus (Rhizopus microsporus var. azygosporus): C0HLM4
- Rhizopus chinensis (Bread mold): P06026
- Rhizopus niveus: RNAP (P10602), P43231, Q03699, Q03700, P43232
